Compound: Ethidimuron
KEGG compound C19092

[Properties]
* Formula: C7H12N4O3S2
* Exact mass: 264.0351
* Mol weight: 264.3252

[Classification]
* Pesticides > Obsolete pesticides > Herbicides > Urea herbicides

[Cross-references]
* CAS: 30043-49-3
* PubChem: 124489764
* ChEBI: 82214
